One subsystem of iHN637, a genome-scale metabolic model of Clostridium ljungdahlii DSM 13528: 6 reactions and 7 genes.

reaction | equation | compartment | EC | gene rule | PMID
Mannose-1-phosphate guanylyltransferase (GDP) | GDP + H+ + D-Mannose 1-phosphate -> GDP-D-mannose + Phosphate | cytosol | 2.7.7.22 | cpsB or cpsB or CLJU_RS00940 | -
L-rhamnose transport via proton symport | H+ [extracellular space] + L-Rhamnose [extracellular space] -> H+ [cytosol] + L-Rhamnose [cytosol] | several | - | CLJU_RS20980 | -
L-rhamnose isomerase | L-Rhamnose <-> L-Rhamnulose | cytosol | 5.3.1.14 | CLJU_RS20990 | -
Rhamnulokinase | ATP + L-Rhamnulose -> ADP + H+ + L-Rhamnulose 1-phosphate | cytosol | 2.7.1.5 | CLJU_RS20995 | -
Rhamnulose-1-phosphate aldolase | L-Rhamnulose 1-phosphate <-> Dihydroxyacetone phosphate + L-Lactaldehyde | cytosol | 4.1.2.19 | CLJU_RS20985 | -
Lacaldehyde reductase (S-propane-1,2-diol forming) | H+ + L-Lactaldehyde + NADH <-> (S)-Propane-1,2-diol + NAD+ | cytosol | 1.1.1.77 | CLJU_RS17680 | -

Genes: CLJU_RS17680, cpsB, CLJU_RS00940, CLJU_RS20990, CLJU_RS20995, CLJU_RS20980, CLJU_RS20985

Subsystem: Fructose and Mannose Metabolism